# LBX1 (ladybird homeobox 1)

Organism: Homo sapiens
Source: CollecTRI
Content: signed transcription factor to target gene interactions collected from curated and text-mined resources

Activated targets (2):
- SNAI1 (snail family transcriptional repressor 1): SIGNOR; PMID 19651985
- ZEB1 (zinc finger E-box binding homeobox 1): ExTRI, NTNU curated, SIGNOR; PMID 19651985, 23943797

Targets with no sign in the literature, counted as activated by default (2):
- LBX1 (ladybird homeobox 1): ExTRI; PMID 12522123
- SST (somatostatin): GEREDB; PMID 18634777
